Automatic matches of the figure's words to Homo sapiens gene names (unchecked): GOT1, SLC17A5, CD44, LMNA, NFKB1, NPS, SLC7A11

Caption: Illustration of LAID nanoplatform for the theranostics of early-stage vulnerable plaques in atherosclerosis. A) The construction of LAID nanoplatform. B) The theranostic procedure including the active targeting, the ROS and acid dual-triggered disassembly, the X-CT based plaque location, the lipid recognition with fluorescent imaging, and the lipid-inflammation integrated regulation via inhibited lipid uptake and blocked NF-κB pathway
Paper: Aiming at early-stage vulnerable plaques: A nanoplatform with dual-mode imaging and lipid-inflammation integrated regulation for atherosclerotic theranostics. Yao Wang, et al. Bioact Mater. 2024 Jul;37(NA). PMC10957523, S1
Pathway figure: Illustration of LAID nanoplatform for the theranostics of early-stage vulnerable plaques in atherosclerosis
